Organism: Homo sapiens
Source: UniProt tissue, tissue

Members (84):
- AADAC, ABCC5, ACP3, ACRBP, ADAMTS5, AGR2, ARRDC3, ASPN, ATP6V0E2, BAGE2, BAGE3, BAGE4, BAGE5, BIVM, BMP7, BRDT, CHRDL2, CLCA2, COL17A1, CSGALNACT1, CTAG2, CYGB, DCUN1D3, DNAAF6, DUSP23, DYM, EMILIN1, ENTPD4, FBN3, FLG, FLG2, FMR1NB, FOXQ1, FUT3, FUT6, FXYD1, GALNT14, GIN1, GLIPR1L2, HACD1, HSD17B13, HSPB1, HTRA3, HYAL1, IGFBPL1, IL22RA2, KAZN, KRTDAP, L2HGDH, LZTFL1
- MSMB, MYH11, MYOCD, NCOA7, ODF2L, PAQR7, PATJ, PCOLCE2, PLVAP, PMS2P1, PMS2P2, PPIL2, PRAC1, QRFP, RAD1, RAMP1, RAP2C, RASL11A, RGCC, RNASE7, S100A8, S100A9, SAGE1, SLC27A6, SPTBN5, TRAP1, TRAPPC2L, TRMT9B, TTBK1, TWF1, USH2A, UXT, VSIG2, ZNF436

Category: Bladder